Organism: Homo sapiens
Type: enzyme
EC: 3.2.1.35
Location: Lysosome; Secreted
General function: Involved in catalytic activity
Specific function: May have a role in promoting tumor progression. May block the TGFB1-enhanced cell growth.
Domains: Glyco_hydro_56 (PF01630)

Reactions
reaction R07824 (experimental data)
reaction R07825 (experimental data)

Pathways
Glycosaminoglycan degradation (map00531); Lysosome (map04142)

Associated metabolites
N-Acetylgalactosamine; N-Acetylgalactosamine 4-sulphate; Water

Gene Ontology
Biological process: cellular response to tumor necrosis factor; positive regulation of epithelial cell proliferation; response to virus; positive regulation of S phase of mitotic cell cycle; cellular response to fibroblast growth factor stimulus; positive regulation of angiogenesis; cellular response to interleukin-1; hyaluronan catabolic process; cartilage development; response to reactive oxygen species; chondroitin sulfate catabolic process; negative regulation of cell growth; carbohydrate metabolic process; negative regulation of cell proliferation; positive regulation of epithelial cell migration; positive regulation of cell adhesion; cellular response to UV-B; cellular response to pH; positive regulation of hyaluranon cable assembly; hyaluronan biosynthetic process; cellular response to platelet-derived growth factor stimulus; inflammatory response; response to antibiotic; cell death; positive regulation of cell growth
Cellular component: hyaluranon cable; cytoplasmic vesicle; extracellular space; lysosomal lumen
Function: catalytic activity; hydrolase activity; hydrolase activity, acting on glycosyl bonds; hydrolase activity, hydrolyzing o-glycosyl compounds; hexosaminidase activity; hyalurononglucosaminidase activity
Molecular function: hyaluronan synthase activity; transcription factor binding; hyalurononglucosaminidase activity
Process: carbohydrate metabolic process; primary metabolic process; metabolic process

References
PMID 15489334, PMID 16641997, PMID 8603390, PMID 9223416, PMID 10702795, PMID 12084718, PMID 17503783, PMID 10339581

Protein: Hyaluronidase-1 (gene HYAL1, UniProt Q12794, HMDBP09372); also called Hyal-1, Hyaluronoglucosaminidase-1, LuCa-1, Lung carcinoma protein 1